Kinase: Prkch (protein kinase C, eta)
Species: Rattus norvegicus
Database: PhosphoSitePlus kinase-substrate dataset
Notation: residue and position, then seven residues on each side, with modifiable residues in lower case

Substrates (2):
- Grm5 (glutamate metabotropic receptor 5): S839 VRSAFTTstVVRMHV (in vitro, human kinase)
- Prkd1 (protein kinase D1): S748 GEKsFRRsVVGTPAY in Pkinase (in vivo, mouse kinase); S744 ARIIGEKsFRRsVVG in Pkinase (in vivo, mouse kinase)
